MNXR163299: Biomass equation for model testing

Reaction: Biomass: total [side 1] = BIOMASS [side 1] + 0.215 Biomass: carbohydrates [side 1] + 0.005 Biomass: DNA [side 1] + 0.325 Biomass: membrane lipids [side 1] + 0.023 Biomass: chlorophylls and pigments [side 2] + 0.343 Biomass: proteins and amino acids [side 1] + 0.037 Biomass: RNA [side 1] + 0.052 Biomass: Triacylglycerides [side 1]
Not balanced or not checked. Transport between compartments.
Compounds:
- Biomass: total (MNXM1092605; biggM:biomass)
- BIOMASS (BIOMASS; mnx:BIOMASS)
- Biomass: carbohydrates (MNXM1092606; biggM:biomass_carb)
- Biomass: DNA (MNXM1092607; biggM:biomass_dna)
- Biomass: membrane lipids (MNXM1092608; biggM:biomass_mem_lipids)
- Biomass: chlorophylls and pigments (MNXM1092609; biggM:biomass_pigm)
- Biomass: proteins and amino acids (MNXM1092610; biggM:biomass_pro)
- Biomass: RNA (MNXM1092611; biggM:biomass_rna)
- Biomass: Triacylglycerides (MNXM1092612; biggM:biomass_tag)

The same reaction in each source database:
- BiGG bof_c (Biomass equation for model testing): Biomass: total [cytosol] = BIOMASS [cytosol] + 0.343 Biomass: proteins and amino acids [cytosol] + 0.023 Biomass: chlorophylls and pigments [chloroplast] + 0.325 Biomass: membrane lipids [cytosol] + 0.052 Biomass: Triacylglycerides [cytosol] + 0.005 Biomass: DNA [cytosol] + 0.037 Biomass: RNA [cytosol] + 0.215 Biomass: carbohydrates [cytosol]
